Organism: Homo sapiens

Steps in order:

(1) RUNX1:CBFB binds the SERPINB13 gene promoter
The RUNX1:CBFB complex binds the RUNX1 element in the promoter of the SERPINB13 gene (Boyapati et al. 2011).
Reaction: SERPINB13 gene + RUNX1:CBFB → RUNX1:CBFB:SERPINB13 gene
Compartment: nucleoplasm
Where:
  RUNX1:CBFB = complex of RUNX1, CBFB
  RUNX1:CBFB:SERPINB13 gene = complex of SERPINB13 gene, RUNX1:CBFB
Evidence (PubMed): 21723253
Follows, from another pathway: CBFB binds RUNX1
Leads to: step 2

(2) SERPINB13 gene expression is inhibited by RUNX1:CBFB
Binding of the RUNX1:CBFB complex to the promoter of the SERPINB13 gene inhibits SERPINB13 transcription and results in higher cathepsin K activity in cells, as SERPINB13 is an inhibitor of cathepsin K and L. Cathepsin K and L are associated with proliferation and invasiveness of cancer cells (Nomura and Katunuma 2005). SERPINB13 is frequently downregulated in head and neck cancers (Boyapati et al. 2011).
Reaction: SERPINB13 gene [nucleoplasm] → SERPINB13 [lysosomal lumen]
Inhibitors (-): RUNX1:CBFB:SERPINB13 gene [nucleoplasm] (active unit: RUNX1:CBFB)
Evidence (PubMed): 15751268, 21723253
Leads to: step 3, step 4

(3) SERPINB13 binds CTSK
SERPINB13 binds the lysosomal cystein proteinase cathepsin K (CTSK) and ihbits its catalytic activity (Jayakumar et al. 2003).
Reaction: SERPINB13 + CTSK → CTSK:SERPINB13
Compartment: lysosomal lumen
Where:
  CTSK:SERPINB13 = complex of SERPINB13, CTSK
Evidence (PubMed): 12504904

(4) SERPINB13 binds cathepsin L
SERPINB13 binds the lysosomal cystein protease cathepsin L and inhibits its catalytic activity (Jayakumar et al. 2003, Welss et al. 2003). It is uncertain whether SERPINB13 functions in the lysosomes or exclusively in the cytosol, where it would inhibit the enzymatic activity of ectopic cathepsin L (Welss et al. 2003).
Reaction: SERPINB13 + Cathepsin L → SERPINB13:cathepsin L
Compartment: lysosomal lumen
Where:
  Cathepsin L = any of CTSL1(114-288), CTSL2 (CTSV)
  SERPINB13:cathepsin L = complex of SERPINB13, Cathepsin L
Evidence (PubMed): 12504904, 12809493

(5) RUNX1 binds the SOCS4 gene
Based on studies in mouse keratinocytes, RUNX1, presumably in complex with CBFB, binds the SOCS4 gene (Scheitz et al. 2012). Runx binding elements are found in the promoter region and enhancer elements downstream of the mouse Socs4 gen. In the human SOCS4 gene, Runx binding elements can be found in the first intron and downstream of the SOCS4 gene.
Reaction: SOCS4 gene + RUNX1:CBFB → RUNX1:CBFB:SOCS4 gene
Compartment: nucleoplasm
Where:
  RUNX1:CBFB:SOCS4 gene = complex of SOCS4 gene, RUNX1:CBFB
Evidence (PubMed): 23034403
Follows, from another pathway: CBFB binds RUNX1
Leads to: step 6

(6) SOCS4 gene expression is inhibited by RUNX1
RUNX1, presumably in complex with CBFB, inhibits transcription of the SOCS4 gene. As SOCS4 is an inhibitor of STAT3, RUNX1-mediated repression of SOCS4 increases STAT3 activity, which is implicated in development of epithelial cancers (Scheitz et al. 2012).
Reaction: SOCS4 gene [nucleoplasm] → SOCS4 [cytosol]
Inhibitors (-): RUNX1:CBFB:SOCS4 gene [nucleoplasm] (active unit: RUNX1:CBFB)
Evidence (PubMed): 23034403

(7) RUNX1 binds the SOCS3 gene
Based on studies in mouse keratinocytes, RUNX1, presumably in complex with CBFB, binds the SOCS3 gene (Scheitz et al. 2012). By sequence similarity, at least one Runx binding element is conserved between human and mouse SOCS3 gene loci.
Reaction: RUNX1:CBFB + SOCS3 gene → RUNX1:CBFB:SOCS3 gene
Compartment: nucleoplasm
Where:
  RUNX1:CBFB:SOCS3 gene = complex of RUNX1:CBFB, SOCS3 gene
Evidence (PubMed): 23034403
Follows, from another pathway: CBFB binds RUNX1
Leads to: step 8

(8) SOCS3 gene expression is inhibited by RUNX1
RUNX1, presumably in complex with CBFB, inhibits transcription of the SOCS3 gene. As SOCS3 is an inhibitor of STAT3, RUNX1-mediated repression of SOCS3 increases STAT3 activity, which is implicated in development of epithelial cancers (Scheitz et al. 2012).
Reaction: SOCS3 gene [nucleoplasm] → SOCS3 [cytosol]
Inhibitors (-): RUNX1:CBFB:SOCS3 gene [nucleoplasm] (active unit: RUNX1:CBFB)
Evidence (PubMed): 23034403

Participating genes (8): CBFB, CTSK, CTSL, CTSV, RUNX1, SERPINB13, SOCS3, SOCS4

Name of the pathway: RUNX1 regulates transcription of genes involved in differentiation of keratinocytes
Reactome R-HSA-8939242; GO: regulation of keratinocyte differentiation (GO:0045616)

Parent pathway: Transcriptional regulation by RUNX1

The RUNX1:CBFB complex directly inhibits transcription of the SERPINB13 gene (Nomura et al. 2005), a gene involved in keratinocyte differentiation that is frequently down-regulated in head and neck cancers (Boyapati et al. 2011). RUNX1 also inhibits transcription of STAT3 inhibitors SOCS3 and SOCS4, resulting in elevated STAT3 activity. RUNX1-mediated increase in STAT3 activity, first discovered in keratinocytes, is thought to be involved in the maintenance of epithelial stem cells and contributes to development of epithelial cancers, including squamous cell carcinoma (SCC) of the skin (Scheitz et al. 2012).
Evidence (PubMed): 15751268, 23034403, 21723253